FAD-dependent oxidoreductase domain-containing protein 2 (gene FOXRED2, UniProt Q8IWF2, HMDBP08272, locus 22q12.3); also called Endoplasmic reticulum flavoprotein associated with degradation

Organism: Homo sapiens
Location: Endoplasmic reticulum lumen
General function: Inorganic ion transport and metabolism
Specific function: Probable flavoprotein which may function in endoplasmic reticulum associated degradation (ERAD). May bind non-native proteins in the endoplasmic reticulum and target them to the ubiquitination machinery for subsequent degradation
Domains: Pyr_redox_2 (PF07992)

Associated metabolites
FAD

References
PMID 19159218, PMID 14702039, PMID 15489334, PMID 10591208, PMID 15461802, PMID 19706418